Caption: Isotopic Labeling Experiments Demonstrate the Biosynthesis of Sugars and Other Biomass Components from CO2(A) Isotopic labeling analysis, in which evolved clones were grown with isotopically labeled 13CO2 as an inorganic carbon source and non-labeled pyruvate as an energy source, showed almost full labeling of all CBB intermediates and the derived biomass building blocks. In marked contrast, TCA intermediates and biomass components originating from the energy module show low levels of labeling, as predicted for a hemiautotrophic growth mode. This indicates that the evolved strain synthesizes CBB module biomass precursors from CO2 using the non-native CBB cycle, while the biomass precursors originating from the energy module are synthesized from the supplemented pyruvate.(B) In a reciprocal setup in which non-labeled CO2 was supplied in addition to uniformly labeled pyruvate, the labeling pattern was again in agreement with hemiautotrophic growth expectations: CBB intermediates and the derived amino acids were mostly non-labeled (as the supplied CO2), while metabolites in the energy module were mostly labeled.(C) Metabolically unperturbed BW25113 E. coli in which RuBisCO and prk were not recombinantly expressed. As expected when lacking the gpm metabolic cutoff and RuBisCO, when uniformly labeled 13C-pyruvate was supplied as a carbon source, the intermediates of glycolysis and the pentose-phosphate pathway were fully labeled. TCA cycle intermediates and the derived biomass components were not fully labeled due to the usage of non-labeled bicarbonate in anaplerotic reactions (denoted CO2 for simplicity). The mean percentage (±SD) of three replicates is shown.
Paper: Sugar Synthesis from CO2 in Escherichia coli. Niv Antonovsky, et al. Cell. 2016 Jun 30;166(1):115-125. PMC4930481, F4
Pathway figure: Sugar Synthesis from CO2 in Escherichia coli
